# GPR150
Organism: Homo sapiens
Protein name: Probable G protein-coupled receptor 150

Ligands in cell-cell communication lists:
(-)-Morphine: listed by MetaLinksDB; metabolite binding; score 382
2-Arachidonyl Glycerol ether: listed by MetaLinksDB; metabolite binding; score 272; score 287
ADCYAP1 (Pituitary adenylate cyclase-activating polypeptide): listed by NicheNet v1; predicted
ADM (Pro-adrenomedullin): listed by NicheNet v1; predicted
ADM2 (Protein ADM2): listed by NicheNet v1; predicted
AVP (Vasopressin-neurophysin 2-copeptin): listed by NicheNet v1; predicted
Acetaldehyde: listed by MetaLinksDB; metabolite binding; score 322
Adenosine: listed by MetaLinksDB; metabolite binding; score 237
Alfentanil: listed by MetaLinksDB; metabolite binding; score 273
Amitriptyline: listed by MetaLinksDB; metabolite binding; score 286
Amoxapine: listed by MetaLinksDB; metabolite binding; score 214
Amphetamine: listed by MetaLinksDB; metabolite binding; score 275
Anandamide: listed by MetaLinksDB; metabolite binding; score 211
CALCA (Calcitonin gene-related peptide 1): listed by NicheNet v1; predicted
CALCB (Calcitonin gene-related peptide 2): listed by NicheNet v1; predicted
CGA (Glycoprotein hormones alpha chain): listed by NicheNet v1; predicted
CRH (Corticotropin-releasing hormone): listed by NicheNet v1; predicted
Carvedilol: listed by MetaLinksDB; metabolite binding; score 274
Chlorpromazine: listed by MetaLinksDB; metabolite binding; score 267
Ciprofloxacin: listed by MetaLinksDB; metabolite binding; score 282
Clenbuterol: listed by MetaLinksDB; metabolite binding; score 276
Cyclohexylamine: listed by MetaLinksDB; metabolite binding; score 307
D-Mannose: listed by MetaLinksDB; metabolite binding; score 322
Desipramine: listed by MetaLinksDB; metabolite binding; score 280
Dopamine: listed by MetaLinksDB; metabolite binding; score 274
FSHB (Follitropin subunit beta): listed by NicheNet v1; predicted
GCG (Pro-glucagon): listed by NicheNet v1; predicted
GHRH (Somatoliberin): listed by NicheNet v1; predicted
GIP (Gastric inhibitory polypeptide): listed by NicheNet v1; predicted
Glycine: listed by MetaLinksDB; metabolite binding; score 283
Histamine: listed by MetaLinksDB; metabolite binding; score 374; metabolite activation
IAPP (Islet amyloid polypeptide): listed by NicheNet v1; predicted
INSL3 (Insulin-like 3): listed by NicheNet v1; predicted
LHB (Lutropin subunit beta): listed by NicheNet v1; predicted
Norepinephrine: listed by MetaLinksDB; metabolite binding; score 249
Nortriptyline: listed by MetaLinksDB; metabolite binding; score 286
Oxymetazoline: listed by MetaLinksDB; metabolite binding; score 270
PA(16:0/16:0): listed by MetaLinksDB; metabolite binding; score 322
PE(16:0/16:0): listed by MetaLinksDB; metabolite binding; score 322
POMC (Pro-opiomelanocortin): listed by NicheNet v1; predicted
PTH (Parathyroid hormone): listed by NicheNet v1; predicted
PTHLH (Parathyroid hormone-related protein): listed by NicheNet v1; predicted
Palmitic acid: listed by MetaLinksDB; metabolite binding; score 467; metabolite activation
Polyoxyethylene 40 monostearate: listed by MetaLinksDB; metabolite binding; score 287
Prazosin: listed by MetaLinksDB; metabolite binding; score 366
Prostaglandin E1: listed by MetaLinksDB; metabolite binding; score 271
Prostaglandin E2: listed by MetaLinksDB; metabolite binding; score 309
RLN1 (Prorelaxin H1): listed by NicheNet v1; predicted
RLN2 (Prorelaxin H2): listed by NicheNet v1; predicted
RLN3 (Relaxin-3): listed by NicheNet v1; predicted
Retinal: listed by MetaLinksDB; metabolite binding; score 322
SCT (Secretin): listed by NicheNet v1; predicted
Serotonin: listed by MetaLinksDB; metabolite binding; score 310
TSHB (Thyrotropin subunit beta): listed by NicheNet v1; predicted
Tamsulosin: listed by MetaLinksDB; metabolite binding; score 325
Thioproperazine: listed by MetaLinksDB; metabolite binding; score 275
Thymidine: listed by MetaLinksDB; metabolite binding; score 205
Trazodone: listed by MetaLinksDB; metabolite binding; score 209
Trehalose: listed by MetaLinksDB; metabolite binding; score 322
VIP (VIP peptides): listed by NicheNet v1; predicted
Valsartan: listed by MetaLinksDB; metabolite binding; score 417; metabolite activation
beta-Ionone: listed by MetaLinksDB; metabolite binding; score 322